CAB39 (calcium binding protein 39)
Signalling relations curated in SPIKE. Organism: Homo sapiens.

- Interacts with: BRK1 (Y2H) [PMID 17145710]; MOB4 (Y2H) [PMID 17145710, 17353931]; TIMM13 (Y2H) [PMID 17145710, 17353931]; RAD51 (IP) [PMID 17353931]; VHL (Y2H) [PMID 17145710, 17353931]; STRADB (Y2H) [PMID 14676191, 17145710]; CUL2 (Y2H) [PMID 17145710, 17353931]; DNAJA3 (IP) [PMID 16713569]; BCKDK (Y2H) [PMID 17145710, 17353931]; STK11 (Y2H) [PMID 14676191, 15733851, 17145710]